A glycan

## Properties
Composition: (Gal)1 (GalNAc)1 (GlcN)1 (Man)3 (Neu5Ac)1 (EtN)2 (P)2 (protein)1 (Ino-P)1

## Reactions
CMP-N-acetylneuraminate + G13351 <=> CMP + G13352 (R13392)

## Pathways
Glycosylphosphatidylinositol (GPI)-anchor biosynthesis (map00563)
Metabolic pathways (map01100)

This glycan is (Gal)1 (GalNAc)1 (GlcN)1 (Man)3 (Neu5Ac)1 (EtN)2 (P)2 (protein)1 (Ino-P)1.
KEGG glycan G13352

## References
Kobayashi A et al. alpha2,3 linkage of sialic acid to a GPI anchor and an unpredicted GPI attachment  site in human prion protein. J Biol Chem 295:7789-7798 (2020) PMID:32321762
